MIBiG BGC0003001: sansanmycin A, sansanmycin B, sansanmycin C, sansanmycin H and 8 more

Organism: Streptomyces sp SS (NCBI taxon 260742)
Biosynthetic class: NRPS, Type I
Locus: KC188778, positions 5012-38402. Evidence linking the locus to the compound: Heterologous expression [doi:10.1128/JB.00054-13]
Annotation: completeness complete, quality questionable, entry retired (validation failed).

Compounds
- sansanmycin A: also called 2-[[1-[[3-[[2-amino-3-(3-hydroxyphenyl)propanoyl]-methylamino]-1-[[(E)-[(4R,5R)-5-(2,4-dioxopyrimidin-1-yl)-4-hydroxyoxolan-2-ylidene]methyl]amino]-1-oxobutan-2-yl]amino]-4-methylsulanyl-1-oxobutan-2-yl]carbamoylamino]-3-(1H-indol-3-yl)propanoic acid, sansanmycin, CHEBI:199223, CHEMBL1910804; C40H49N9O11S, 863.3272 Da; class Linear; SMILES CC(C(C(=O)N/C=C/1\C[C@H]([C@@H](O1)N2C=CC(=O)NC2=O)O)NC(=O)C(CCSC)NC(=O)NC(CC3=CNC4=CC=CC=C43)C(=O)O)N(C)C(=O)C(CC5=CC(=CC=C5)O)N; bioactivity: antibacterial at 8.0 µg/mL, antibacterial at 4.0 µg/mL; structure evidence: Mass spectrometry [PMID 17420567]; database ids pubchem:57395472, npatlas:NPA001954
- sansanmycin B: also called 2-[[1-[[3-[[2-amino-3-(3-hydroxyphenyl)propanoyl]-methylamino]-1-[[(E)-[5-(2,4-dioxopyrimidin-1-yl)-4-hydroxyoxolan-2-ylidene]methyl]amino]-1-oxobutan-2-yl]amino]-4-methyl-1-oxopentan-2-yl]carbamoylamino]-3-(1H-indol-3-yl)propanoic acid; C41H51N9O11, 845.3708 Da; class Linear; SMILES CC(C)CC(C(=O)NC(C(C)N(C)C(=O)C(CC1=CC(=CC=C1)O)N)C(=O)N/C=C/2\CC(C(O2)N3C=CC(=O)NC3=O)O)NC(=O)NC(CC4=CNC5=CC=CC=C54)C(=O)O; structure evidence: NMR [PMID 18503203]; database ids pubchem:139587814, npatlas:NPA016952
- sansanmycin C: also called 2-[[1-[[3-[[2-amino-3-(3-hydroxyphenyl)propanoyl]-methylamino]-1-[[(E)-[5-(2,4-dioxopyrimidin-1-yl)-4-hydroxyoxolan-2-ylidene]methyl]amino]-1-oxobutan-2-yl]amino]-4-methylsulinyl-1-oxobutan-2-yl]carbamoylamino]-3-(1H-indol-3-yl)propanoic acid; C40H49N9O12S, 879.3221 Da; class Linear; SMILES CC(C(C(=O)N/C=C/1\CC(C(O1)N2C=CC(=O)NC2=O)O)NC(=O)C(CCS(=O)C)NC(=O)NC(CC3=CNC4=CC=CC=C43)C(=O)O)N(C)C(=O)C(CC5=CC(=CC=C5)O)N; bioactivity: antibacterial at 32.0 µg/mL; structure evidence: NMR [PMID 18503203]; database ids npatlas:NPA014521, pubchem:139587135
- sansanmycin H: also called (2S)-2-[[(2S)-1-[[(2S,3S)-3-[[(2S)-2-amino-3-(3-hydroxyphenyl)propanoyl]-methylamino]-1-[[(Z)-[(4R,5R)-5-(2,4-dioxopyrimidin-1-yl)-4-hydroxyoxolan-2-ylidene]methyl]amino]-1-oxobutan-2-yl]amino]-4-methylsulanyl-1-oxobutan-2-yl]carbamoylamino]-3-(4-hydroxyphenyl)propanoic acid; C38H48N8O12S, 840.3112 Da; class Linear; SMILES C[C@@H]([C@@H](C(=O)N/C=C\1/C[C@H]([C@@H](O1)N2C=CC(=O)NC2=O)O)NC(=O)[C@H](CCSC)NC(=O)N[C@@H](CC3=CC=C(C=C3)O)C(=O)O)N(C)C(=O)[C@H](CC4=CC(=CC=C4)O)N; bioactivity: antibacterial at 8.0 µg/mL; structure evidence: NMR [doi:10.1021/np5001494]; database ids pubchem:118707788, npatlas:NPA004611
- sansanmycin I: also called (2S)-2-[[(2S)-1-[[(2S,3S)-3-[[(2S)-2-amino-3-(3-hydroxyphenyl)propanoyl]-methylamino]-1-[[(Z)-[(4R,5R)-5-(2,4-dioxopyrimidin-1-yl)-4-hydroxyoxolan-2-ylidene]methyl]amino]-1-oxobutan-2-yl]amino]-1-oxo-3-phenylpropan-2-yl]carbamoylamino]-3-(1H-indol-3-yl)propanoic acid; C44H49N9O11, 879.3552 Da; class Linear; SMILES C[C@@H]([C@@H](C(=O)N/C=C\1/C[C@H]([C@@H](O1)N2C=CC(=O)NC2=O)O)NC(=O)[C@H](CC3=CC=CC=C3)NC(=O)N[C@@H](CC4=CNC5=CC=CC=C54)C(=O)O)N(C)C(=O)[C@H](CC6=CC(=CC=C6)O)N; bioactivity: antibacterial at 16.0 µg/mL; structure evidence: NMR [doi:10.1021/np5001494]; database ids pubchem:118707787, npatlas:NPA015048
- sansanmycin J: also called (2S)-2-[[(2S)-1-[[(2S,3S)-1-[[(Z)-[(4R,5R)-5-(2,4-dioxopyrimidin-1-yl)-4-hydroxyoxolan-2-ylidene]methyl]amino]-3-[[(3S)-6-hydroxy-1,2,3,4-tetrahydroisoquinoline-3-carbonyl]-methylamino]-1-oxobutan-2-yl]amino]-4-methylsulanyl-1-oxobutan-2-yl]carbamoylamino]-3-(4-hydroxyphenyl)propanoic acid; C39H48N8O12S, 852.3112 Da; class Linear; SMILES C[C@@H]([C@@H](C(=O)N/C=C\1/C[C@H]([C@@H](O1)N2C=CC(=O)NC2=O)O)NC(=O)[C@H](CCSC)NC(=O)N[C@@H](CC3=CC=C(C=C3)O)C(=O)O)N(C)C(=O)[C@@H]4CC5=C(CN4)C=CC(=C5)O; bioactivity: antibacterial at 8.0 µg/mL; structure evidence: NMR [doi:10.1021/np5001494]; database ids npatlas:NPA018442, pubchem:139588228
- sansanmycin K: also called (2S)-2-[[(2S)-1-[[(2S,3S)-1-[[(Z)-[(4R,5R)-5-(2,4-dioxopyrimidin-1-yl)-4-hydroxyoxolan-2-ylidene]methyl]amino]-3-[[(3S)-8-hydroxy-1,2,3,4-tetrahydroisoquinoline-3-carbonyl]-methylamino]-1-oxobutan-2-yl]amino]-4-methylsulanyl-1-oxobutan-2-yl]carbamoylamino]-3-(4-hydroxyphenyl)propanoic acid; C39H48N8O12S, 852.3112 Da; class Linear; SMILES C[C@@H]([C@@H](C(=O)N/C=C\1/C[C@H]([C@@H](O1)N2C=CC(=O)NC2=O)O)NC(=O)[C@H](CCSC)NC(=O)N[C@@H](CC3=CC=C(C=C3)O)C(=O)O)N(C)C(=O)[C@@H]4CC5=C(CN4)C(=CC=C5)O; bioactivity: antibacterial at 8.0 µg/mL; structure evidence: NMR [doi:10.1021/np5001494]; database ids pubchem:139586832, npatlas:NPA013479
- sansanmycin L: also called (2S)-2-[[(2S)-1-[[(2S,3S)-1-[[(Z)-[(4R,5R)-5-(2,4-dioxopyrimidin-1-yl)-4-hydroxyoxolan-2-ylidene]methyl]amino]-3-[[(3S)-6-hydroxy-1,2,3,4-tetrahydroisoquinoline-3-carbonyl]-methylamino]-1-oxobutan-2-yl]amino]-1-oxo-3-phenylpropan-2-yl]carbamoylamino]-3-(1H-indol-3-yl)propanoic acid; C45H49N9O11, 891.3552 Da; class Linear; SMILES C[C@@H]([C@@H](C(=O)N/C=C\1/C[C@H]([C@@H](O1)N2C=CC(=O)NC2=O)O)NC(=O)[C@H](CC3=CC=CC=C3)NC(=O)N[C@@H](CC4=CNC5=CC=CC=C54)C(=O)O)N(C)C(=O)[C@@H]6CC7=C(CN6)C=CC(=C7)O; bioactivity: antibacterial at 16.0 µg/mL; structure evidence: NMR [doi:10.1021/np5001494]; database ids pubchem:139587298, npatlas:NPA015046
- sansanmycin M: also called (2S)-2-[[(2S)-1-[[(2S,3S)-1-[[(Z)-[(4R,5R)-5-(2,4-dioxopyrimidin-1-yl)-4-hydroxyoxolan-2-ylidene]methyl]amino]-3-[[(3S)-8-hydroxy-1,2,3,4-tetrahydroisoquinoline-3-carbonyl]-methylamino]-1-oxobutan-2-yl]amino]-1-oxo-3-phenylpropan-2-yl]carbamoylamino]-3-(1H-indol-3-yl)propanoic acid; C45H49N9O11, 891.3552 Da; class Linear; SMILES C[C@@H]([C@@H](C(=O)N/C=C\1/C[C@H]([C@@H](O1)N2C=CC(=O)NC2=O)O)NC(=O)[C@H](CC3=CC=CC=C3)NC(=O)N[C@@H](CC4=CNC5=CC=CC=C54)C(=O)O)N(C)C(=O)[C@@H]6CC7=C(CN6)C(=CC=C7)O; bioactivity: antibacterial at 32.0 µg/mL; structure evidence: NMR [doi:10.1021/np5001494]; database ids npatlas:NPA007787, pubchem:139585267
- sansanmycin N: also called (2S)-2-[[(2S)-1-[[(2S,3S)-1-[[(Z)-[(4R,5R)-5-(2,4-dioxopyrimidin-1-yl)-4-hydroxyoxolan-2-ylidene]methyl]amino]-3-[[(3S)-6-hydroxy-1,2,3,4-tetrahydroisoquinoline-3-carbonyl]-methylamino]-1-oxobutan-2-yl]amino]-4-methylsulanyl-1-oxobutan-2-yl]carbamoylamino]-3-(1H-indol-3-yl)propanoic acid[; C41H49N9O11S, 875.3272 Da; class Linear; SMILES C[C@@H]([C@@H](C(=O)N/C=C\1/C[C@H]([C@@H](O1)N2C=CC(=O)NC2=O)O)NC(=O)[C@H](CCSC)NC(=O)N[C@@H](CC3=CNC4=CC=CC=C43)C(=O)O)N(C)C(=O)[C@@H]5CC6=C(CN5)C=CC(=C6)O; bioactivity: antibacterial at 2.0 µg/mL; structure evidence: NMR [doi:10.1021/np5001494]; database ids npatlas:NPA007787, pubchem:139585267
- sansanmycin O: also called [(2S)-2-[[(2S)-1-[[(2S,3S)-1-[[(Z)-[(4R,5R)-5-(2,4-dioxopyrimidin-1-yl)-4-hydroxyoxolan-2-ylidene]methyl]amino]-3-[[(3S)-8-hydroxy-1,2,3,4-tetrahydroisoquinoline-3-carbonyl]-methylamino]-1-oxobutan-2-yl]amino]-4-methylsulanyl-1-oxobutan-2-yl]carbamoylamino]-3-(1H-indol-3-yl)propanoic acid; C41H49N9O11S, 875.3272 Da; SMILES C[C@@H]([C@@H](C(=O)N/C=C\1/C[C@H]([C@@H](O1)N2C=CC(=O)NC2=O)O)NC(=O)[C@H](CCSC)NC(=O)N[C@@H](CC3=CNC4=CC=CC=C43)C(=O)O)N(C)C(=O)[C@@H]5CC6=C(CN5)C(=CC=C6)O; bioactivity: antibacterial at 16.0 µg/mL; structure evidence: NMR [doi:10.1021/np5001494]; database ids npatlas:NPA007787, pubchem:139585267
- sansanmycin Q: also called 2-[[1-[[3-[[2-[(2-aminoacetyl)amino]-3-(3-hydroxyphenyl)propanoyl]-methylamino]-1-[[(Z)-[5-(2,4-dioxopyrimidin-1-yl)-4-hydroxyoxolan-2-ylidene]methyl]amino]-1-oxobutan-2-yl]amino]-4-methylsulanyl-1-oxobutan-2-yl]carbamoylamino]-3-(1H-indol-3-yl)propanoic acid; SMILES CC(C(C(=O)N/C=C\1/CC(C(O1)N2C=CC(=O)NC2=O)O)NC(=O)C(CCSC)NC(=O)NC(CC3=CNC4=CC=CC=C43)C(=O)O)N(C)C(=O)C(CC5=CC(=CC=C5)O)NC(=O)CN; bioactivity: antibacterial at 8.0 µg/mL; structure evidence: NMR [doi:10.1021/np5001494]; database ids npatlas:NPA024940, pubchem:72188545

Operon: ssaT, orf4, ssaU, ssaL, ssaM, ssaS, ssaA, ssaI, ssaF, ssaK, ssaD, orf-4, ssaP, ssaN, ssaQ, orf-5, orf-2, orf-1, ssaW, ssaE, ssaC, ssaO, ssaJ, orf3, orf5, orf2, ssaG, ssaRM, ssaB, ssaH, orf1, orf-3, ssaY, ssaX, ssaV

Annotated genes
- orf-5 (AGG82444.1): 3-deoxy-D-arabinoheptulosonate-7-phosphate synthase
- orf-4 (AGG82445.1): Thioesterase
- orf-3 (AGG82446.1): aminoquinate/shkimate dehydrogenase
- orf-2 (AGG82447.1): Phosphopantetheinyl transferase
- orf-1 (AGG82448.1): Hypothetical protein SrosN15_15000
- ssaH (AGG82449.1): NRPS (T)
- ssaI (AGG82450.1): NRPS (C)
- ssaJ (AGG82451.1): FAD-dependent oxidreductase
- ssaL (AGG82453.1): NRPS (C-A-T)
- ssaM (AGG82454.1): Cupin-2 domain-containing isomerase
- ssaN (AGG82455.1): NRPS (C-T)
- ssaP (AGG82456.1): NRPS (A-T-TE)
- ssaQ (AGG82457.1): argininosuccinate lyase
- ssaR (AGG82458.1): kinase
- ssaS (AGG82459.1): PLP-dependent cysteine synthase/argininosuccinate lyase fusion
- ssaT (AGG82460.1): PLP-dependent cysteine synthase
- ssaX (AGG82461.1): phenylalanine hydroxylase
- ssaY (AGG82462.1): hypothetical protein
- ssaU (AGG82478.1): NRPS (A)
- ssaA (AGG82463.1): regulator
- ssaB (AGG82464.1): tRNA-dependent aminoacyl transferase
- ssaC (AGG82465.1): transporter
- ssaD (AGG82466.1): PLP-dependent aminotransferase
- ssaF (AGG82468.1): Fe(II)/ 2-oxoglutarate-dependent oxygenase
- ssaG (AGG82469.1): hypothetical protein
- ssaO (AGG82470.1): NRPS (A)
- ssaV (AGG82471.1): methyltransferase
- ssaW (AGG82472.1): NRPS (A)
- orf1 (AGG82473.1): monooxygenase, FAD-binding protein
- orf3 (AGG82477.1): hypothetical protein
- orf4 (AGG82475.1): molybdopterin oxidoreductase
- orf5 (AGG82476.1): hypothetical protein
- ssaK (AGG82452.1): FAD-dependent oxidreductase

References: doi:10.1128/JB.00054-13, PMID 17420567, doi:10.1038/s41429-019-0210-z, doi:10.1021/np5001494, PMID 18503203